methylglyoxal degradation I

Organism: Homo sapiens
Source: HumanCyc 17.1

Reaction steps:
1. glutathione + methylglyoxal => S-lactoyl-glutathione (EC 4.4.1.5; GLYOXI-RXN)
   enzyme: Lactoylglutathione lyase, encoded by GLO1
2. H2O + S-lactoyl-glutathione => (R)-lactate + H+ + glutathione (EC 3.1.2.6; GLYOXII-RXN)
   enzyme: Hydroxyacylglutathione hydrolase, mitochondrial, encoded by HAGH
3. an electron-transfer-related quinone + (R)-lactate => an electron-transfer-related quinol + pyruvate (EC 1.1.5.-; DLACTDEHYDROGFAD-RXN)
   enzyme: Probable D-lactate dehydrogenase, mitochondrial, encoded by LDHD; located in mitochondrial inner membrane. Note: Two naturally occurring forms of lactate dehydrogenase, a D-specific form and an L-specific form, have been isolated from prokaryotes, fungi and invertebrates. While D-lactate is less common in the cell, small amounts of it are normally present in the blood of mammals (at nonmolar concentrations) due to methylglyoxal metabolism [PMID 15987839]. The L-specific lactate dehydrogenase is the predominant form found in all eukaryotes. However, a D-specific form exists and is located in the matrix phase of the mitochondrial inner membrane [PMID 11955284]. The genes encoding putative human and murine D-lactate dehydrogenase have been identified by homology to yeast genes and were shown to express in a variety of tissues [PMID 12127981]. In addition, several D-lactate transporters that mediate D-lactate traffic across the mitochondrial inner membrane have been found [PMID 11955284].

Genes (3): GLO1, HAGH, LDHD

Identifier: PWY-5386
Pathway class: Methylglyoxal Detoxification
Evidence: computational, experimental
References: PMID 10597025

Summary:
General Background Methylglyoxal is produced in small amounts during glycolysis (via glycerone phosphate), fatty acid metabolism (via acetone), and protein metabolism (via aminoacetone). Methylglyoxal is highly toxic, most likely as a result of its interaction with protein side chains (see [PMID 10597025] for a review). There are several pathways for the detoxification of methylglyoxal, based on different enzymes that are able to convert methylglyoxal to less toxic compounds. These enzymes include glyoxalase enzymes, methylglyoxal reductases, aldose reductases, aldehyde reductases and methylglyoxal dehydrogenases. About This Pathway The glyoxalase system is probably the most common pathway that catalyzes the conversion of methylglyoxal to a less toxic product. In this pathway, methylglyoxal is converted to (R)-lactate via the intermediate (R)-S-lactoylglutathione. The fate of (R)-lactate has been less well characterized. The most likely scenario is its conversion to pyruvate by the action of quinone-dependent D-lactate dehydrogenase, a flavoprotein specific to the D-form of lactate [PMID 497162, 12127981]. The pathway is ubiquitous in biological life, taking place in the mitochondria of eukaryotes [PMID 15987839].
